Organism: Chelativorans sp. (strain BNC1)

Sub-pathway: L-homocysteine from S-adenosyl-L-homocysteine
Step 1 of 1: Adenosylhomocysteinase, gene ahcY (Meso_3576), UniProt Q11CD0, EC 3.13.2.1
  S-adenosyl-L-homocysteine + H2O = L-homocysteine + adenosine [RHEA:21708]
  Cofactors: NAD(+)
  Location: Cytoplasm
  Function: May play a key role in the regulation of the intracellular concentration of adenosylhomocysteine.
  Evidence for the pathway: by sequence model

Pathway: L-homocysteine biosynthesis (amino-acid biosynthesis) in Chelativorans sp. (strain BNC1).
